Left side:
- 2-methylbutan-1-ol: CHEBI:48945; formula C5H12O, charge 0; SMILES CCC(C)CO
- acetyl-CoA [acetyl-CoA(4−)]: CHEBI:57288; formula C23H34N7O17P3S, charge -4; SMILES CC(=O)SCCNC(=O)CCNC(=O)[C@H](O)C(C)(C)COP(=O)([O-])OP(=O)([O-])OC[C@H]1O[C@@H](n2cnc3c(N)ncnc32)[C@H](O)[C@@H]1OP(=O)([O-])[O-]
Right side:
- 2-methylbutyl acetate: CHEBI:50585; formula C7H14O2, charge 0; SMILES CCC(C)COC(C)=O
- CoA [coenzyme A(4−)]: CHEBI:57287; formula C21H32N7O16P3S, charge -4; SMILES CC(C)(COP(=O)([O-])OP(=O)([O-])OC[C@H]1O[C@@H](n2cnc3c(N)ncnc32)[C@H](O)[C@@H]1OP(=O)([O-])[O-])[C@@H](O)C(=O)NCCC(=O)NCCS
Reaction SMILES (left to right): CCC(C)CO.CC(=O)SCCNC(=O)CCNC(=O)[C@H](O)C(C)(C)COP(=O)([O-])OP(=O)([O-])OC[C@H]1O[C@@H](N2C=NC3=C2N=CN=C3N)[C@H](O)[C@@H]1OP(=O)([O-])[O-]>>CCC(C)COC(C)=O.CC(C)(COP(=O)([O-])OP(=O)([O-])OC[C@H]1O[C@@H](N2C=NC3=C2N=CN=C3N)[C@H](O)[C@@H]1OP(=O)([O-])[O-])[C@@H](O)C(=O)NCCC(=O)NCCS
Status: approved, chemically balanced.

Enzymes curated in Swiss-Prot (1 proteins, 1 organisms):
- Malus domestica (Apple) (Pyrus malus): AAT1RGA, Alcohol acyl transferase 1 allele RGa (Q64FJ6; physiological direction left-to-right; experimental; PMID:15955071, PMID:24661745)

Literature: PMID:19691320, PMID:24661745, PMID:15955071

These participants make up RHEA:65456: 2-methylbutan-1-ol + acetyl-CoA = 2-methylbutyl acetate + CoA
Gene Ontology function: GO:0004026 alcohol O-acetyltransferase activity
Specific form of: an aliphatic alcohol + acetyl-CoA = an acetyl ester + CoA (RHEA:17229)
